MNXR179847: R_R06264_c

Reaction: dolichyl phosphate (MNXM1107957) + (Glc)3(GlcNAc)2(Man)9(PP-Dol)1 (MNXM1137690) = glycan G10599 (MNXM1112) + Dolichyl D-glucosyl phosphate (MNXM511601)
Not balanced or not checked.
Compounds:
- dolichyl phosphate (MNXM1107957; chebi:16214), C25H45O4P, charge 0, SMILES CC(C)=CCC/C(C)=C/CC/C(C)=C/CC/C(C)=C\CCC(C)CCOP(=O)(O)O
- (Glc)3(GlcNAc)2(Man)9(PP-Dol)1 (MNXM1137690; seedM:cpd21505)
- glycan G10599 (MNXM1112; chebi:53020), C107H182N2O72P2, charge 0, SMILES CC(=O)N[C@H]1[C@H](O[C@H]2[C@H](O)[C@@H](NC(C)=O)[C@@H](OP(=O)(O)OP(=O)(O)OCCC(C)CC/C=C(\C)CC/C=C(\C)CC/C=C(\C)CCC=C(C)C)O[C@@H]2CO)O[C@H](CO)[C@@H](O[C@@H]2O[C@H](CO[C@H]3O[C@H](CO[C@H]4O[C@H](CO)[C@@H](O[C@H]5O[C@H](CO)[C@@H](O)[C@H](O)[C@@H]5O)[C@H](O)[C@@H]4O)[C@@H](O)[C@H](O[C@H]4O[C@H](CO)[C@@H](O[C@H]5O[C@H](CO)[C@@H](O)[C@H](O)[C@@H]5O)[C@H](O)[C@@H]4O)[C@@H]3O)[C@@H](O)[C@H](O[C@H]3O[C@H](CO)[C@@H](O)[C@H](O)[C@@H]3O[C@H]3O[C@H](CO)[C@@H](O)[C@H](O)[C@@H]3O[C@H]3O[C@H](CO)[C@@H](O)[C@H](O[C@H]4O[C@H](CO)[C@@H](O)[C@H](O[C@H]5O[C@H](CO)[C@@H](O)[C@H](O)[C@H]5O)[C@H]4O)[C@@H]3O)[C@@H]2O)[C@@H]1O
- Dolichyl D-glucosyl phosphate (MNXM511601; seedM:cpd21701)

The same reaction in each source database:
- ModelSEED rxn31504 (R_R06264_c; dolichyl beta-D-glucosyl phosphate:D-Glc-alpha-(1->3)-D-Glc-alpha-(1->3)-D-Man-alpha-(1->2)-D-Man-alpha-(1->2)-D-Man-alpha-(1->3)-[D-Man-alpha-(1->2)-D-Man-alpha-(1->3)-[D-Man-alpha-(1->2)-D-Man-alpha-(1->6)]-D-Man-alpha-(1->6)]-D-Man-beta-(1->4)-D-GlcNAc-beta-(1->4)-D-GlcNAc-diphosphodolichol alpha-1,2-glucosyltransferase): (Glc)2(GlcNAc)2(Man)9(PP-Dol)1 + Dolichyl D-glucosyl phosphate = Dolichyl phosphate + (Glc)3(GlcNAc)2(Man)9(PP-Dol)1
